Swimming behavior enabled by dmd Drer
Organism: Danio rerio
Type: Gene Ontology causal activity model
Gene products: dmd

Activities:
1. activity of dmd [mutant phenotype: PMID 36837851]
   is causally upstream of or within swimming behavior [mutant phenotype: PMID 36837851]